Automatic matches of the figure's words to Homo sapiens gene names (unchecked): FLT1, IGF1, IGF2, FSHR

Caption: Suggested molecular mechanisms for poor ovarian response in females. The genetic landscape of individuals can potentially affect all of the introduced reasons here. Pharmacogenomic profiling for the reduced number of FSHR and impaired signal transduction pathway of that in patients before the implementation of ovarian stimulation proved to be beneficial in females undergoing infertility treatments. *, PGx implication. VEGFR-1: vascular endothelial growth factor receptor 1; IGF-I, II: insulin-like growth factor 1, 2; GnSAF: gonadotropin surge-attenuating factor
Paper: Pharmacogenomic Biomarkers of Follicle-Stimulating Hormone Receptor Malfunction in Females with Impaired Ovarian Response—A Genetic Survey. Alireza Tafazoli, et al. J Clin Med. 2021 Jan;10(2):170. PMC7825139, F3
Pathway figure: Suggested molecular mechanisms for poor ovarian response in females
